Organism: Homo sapiens
Category: Metabolite Pathway / Drug Action

## Description
Rolitetracycline is a broad spectrum second antibiotic formed by the N-aminomethylation of the carboxamide function of tetracycline. Classified as a second generation tetracycline due to it’s semi-synthesis, rolitetracycline like tetracycline inhibits bacterial protein synthesis by binding to the 30S ribosomal subunit. This prevents tRNA from interacting with the ribosome ultimately halting the addition of amino acids to peptide chains used in protein synthesis.

## Metabolites
Adenosine monophosphate; Adenosine triphosphate; Pyrophosphate

## Reactions
1. Adenosine triphosphate => Adenosine monophosphate + Pyrophosphate

## References
PMID 27029415, PMID 1127588, PMID 12237079

Pathway: Rolitetracycline Action Pathway (SMP0000726, PW000703)